MNXR131995: enoyl-[acyl-carrier-protein] reductase (NADH)

Reaction: NADH (MNXM10) + trans-2-Octenoyl-N-acetylcysteamine (MNXM165188) = Octanoyl-N-acetylcysteamine (MNXM165037) + NAD(+) (MNXM8)
Not balanced or not checked.
EC numbers: 1.3.1.9 (enoyl-[acyl-carrier-protein] reductase (NADH))

The same reaction in each source database:
- SABIO-RK 13379: NADH + H+ + trans-2-Octenoyl-N-acetylcysteamine = NAD+ + Octanoyl-N-acetylcysteamine
